# Centriolar satellite;Vesicles
Organism: Homo sapiens
Source: HPA subcellular, additional location

Members (5):
1. CALCR, DMRT2, GPR174, NLRC3, NR0B1